Curated chemical-gene interactions, Comparative Toxicogenomics Database
Organism: Homo sapiens

The compound binds to protein:
- DRD3 (PMID 10432116)

Interactions in context:
- BP 897 inhibits the reaction [the compound binds to DRD3 protein] (PMID 10432116)

Compound: iodosulpride (MeSH C045105)
